Organism: Origanum vulgare (Wild marjoram)

Member: Cytochrome P450 71D178, gene CYP71D178, UniProt P0DO35, EC 1.14.14.-, 1.14.14.51
  (4S)-limonene + reduced [NADPH--hemoprotein reductase] + O2 => (1S,5R)-carveol + oxidized [NADPH--hemoprotein reductase] + H2O + H(+) [RHEA:17945]
  gamma-terpinene + 2 reduced [NADPH--hemoprotein reductase] + 2 O2 => carvacrol + 2 oxidized [NADPH--hemoprotein reductase] + 3 H2O + 2 H(+) [RHEA:67404]
  gamma-terpinene + 2 reduced [NADPH--hemoprotein reductase] + 2 O2 => thymol + 2 oxidized [NADPH--hemoprotein reductase] + 3 H2O + 2 H(+) [RHEA:67408]
  (4R)-limonene + reduced [NADPH--hemoprotein reductase] + O2 => (1R,6S)-isopiperitenol + oxidized [NADPH--hemoprotein reductase] + H2O + H(+) [RHEA:67416]
  Cofactors: heme
  Location: Membrane; Single-pass type II membrane protein
  Function: Involved in the biosynthesis of phenolic monoterpenes natural products thymol and carvacrol which have a broad range of biological activities acting as antimicrobial compounds, insecticides, antioxidants and pharmaceutical agents (PubMed:26156773, Ref.1). Catalyzes the C2- and C3-hydroxylation of gamma-terpinene to produce carvacrol and thymol, respectively (Ref.1). Also mediates the C6-hydroxylation of (4S)-limonene to form carveol and the C3-hydroxylation of (4R)-limonene to generate (+)-trans-isopiperitenol (Ref.1).
  Evidence for the pathway: by similarity
Member: Cytochrome P450 71D179, gene CYP71D179, UniProt P0DO37, EC 1.14.14.-
  Cofactors: heme
  Location: Membrane; Single-pass type II membrane protein
  Function: Involved in the biosynthesis of phenolic monoterpenes natural products thymol and carvacrol which have a broad range of biological activities acting as antimicrobial compounds, insecticides, antioxidants and pharmaceutical agents (PubMed:26156773, Ref.1). Catalyzes probably the C3-hydroxylation of gamma-terpinene to produce thymol (Ref.1).
  Evidence for the pathway: curator inference
Member: Cytochrome P450 71D180, gene CYP71D180, UniProt P0DO39, EC 1.14.14.-, 1.14.14.51, 1.14.14.53
  gamma-terpinene + 2 reduced [NADPH--hemoprotein reductase] + 2 O2 => carvacrol + 2 oxidized [NADPH--hemoprotein reductase] + 3 H2O + 2 H(+) [RHEA:67404]
  (4S)-limonene + reduced [NADPH--hemoprotein reductase] + O2 => (1S,5R)-carveol + oxidized [NADPH--hemoprotein reductase] + H2O + H(+) [RHEA:17945]
  (4R)-limonene + reduced [NADPH--hemoprotein reductase] + O2 => (1R,5S)-carveol + oxidized [NADPH--hemoprotein reductase] + H2O + H(+) [RHEA:18957]
  Cofactors: heme
  Location: Membrane; Single-pass type II membrane protein
  Evidence for the pathway: experimental
Member: Cytochrome P450 71D181, gene CYP71D181, UniProt P0DO41, EC 1.14.14.-, 1.14.14.51, 1.14.14.53
  alpha-terpinene + 2 reduced [NADPH--hemoprotein reductase] + 2 O2 => carvacrol + 2 oxidized [NADPH--hemoprotein reductase] + 3 H2O + 2 H(+) [RHEA:67412]
  gamma-terpinene + 2 reduced [NADPH--hemoprotein reductase] + 2 O2 => carvacrol + 2 oxidized [NADPH--hemoprotein reductase] + 3 H2O + 2 H(+) [RHEA:67404]
  (4S)-limonene + reduced [NADPH--hemoprotein reductase] + O2 => (1S,5R)-carveol + oxidized [NADPH--hemoprotein reductase] + H2O + H(+) [RHEA:17945]
  (4R)-limonene + reduced [NADPH--hemoprotein reductase] + O2 => (1R,5S)-carveol + oxidized [NADPH--hemoprotein reductase] + H2O + H(+) [RHEA:18957]
  Cofactors: heme
  Location: Membrane; Single-pass type II membrane protein
  Function: Involved in the biosynthesis of phenolic monoterpenes natural products thymol and carvacrol which have a broad range of biological activities acting as antimicrobial compounds, insecticides, antioxidants and pharmaceutical agents (Ref.1). Catalyzes the C2-hydroxylation of gamma-terpinene and alpha-terpinene to produce carvacrol (Ref.1). Also mediates the C6-hydroxylation of (4S)-limonene and (4R)-limonene to form carveol (Ref.1).
  Evidence for the pathway: experimental
Member: Beta-phellandrene synthase, gene TPS1, UniProt E2E2P2, EC 4.2.3.-, 4.2.3.110
  (2E)-geranyl diphosphate => beta-phellandrene + diphosphate [RHEA:25504] PMID:20419468
  (2E)-geranyl diphosphate => (1R,5R)-sabinene + diphosphate [RHEA:32547] PMID:20419468
  Cofactors: Mn(2+), Mg(2+)
  Location: Plastid, chloroplast
  Function: Involved in the biosynthesis of phenolic monoterpenes natural products (PubMed:20419468, Ref.2). Monoterpene synthase that catalyzes mainly the formation of olefins such as sabinene and beta-phellandrene, and minor amounts of other monoterpenes (e.g. myrcene, gamma-terpinene, alpha-thujene and alpha-pinene) from geranyl diphosphate (GPP) (PubMed:20419468, Ref.2).
  Evidence for the pathway: experimental (PMID:20419468)
Member: Beta-phellandrene synthase, gene TPS1, UniProt E2E2P1, EC 4.2.3.-, 4.2.3.110
  (2E)-geranyl diphosphate => beta-phellandrene + diphosphate [RHEA:25504] PMID:20419468
  (2E)-geranyl diphosphate => (1R,5R)-sabinene + diphosphate [RHEA:32547] PMID:20419468
  Cofactors: Mn(2+), Mg(2+)
  Location: Plastid, chloroplast
  Function: Involved in the biosynthesis of phenolic monoterpenes natural products (PubMed:20419468, Ref.2). Monoterpene synthase that catalyzes mainly the formation of olefins such as sabinene and beta-phellandrene, and minor amounts of other monoterpenes (e.g. myrcene, gamma-terpinene, alpha-thujene and alpha-pinene) from geranyl diphosphate (GPP) (PubMed:20419468, Ref.2).
  Evidence for the pathway: experimental (PMID:20419468)
Member: Gamma-terpinene synthase, chloroplastic, gene TPS2, UniProt E2E2P0, EC 4.2.3.114, 4.2.3.115
  (2E)-geranyl diphosphate => gamma-terpinene + diphosphate [RHEA:32559] PMID:20419468
  (2E)-geranyl diphosphate => alpha-terpinene + diphosphate [RHEA:32563] PMID:20419468
  Cofactors: Mn(2+), Mg(2+)
  Location: Plastid, chloroplast
  Function: Involved in the biosynthesis of phenolic monoterpenes natural products thymol and carvacrol which have a broad range of biological activities acting as antimicrobial compounds, insecticides, antioxidants and pharmaceutical agents (PubMed:20419468, PubMed:26156773, PubMed:30231481, Ref.2). Monoterpene synthase which catalyzes the conversion of geranyl diphosphate (GPP) to gamma-terpinene and the minor products alpha-thujene, alpha-terpinene, myrcene, sabinene, (+)-R-limonene, alpha-pinene and alpha-phellandrene (PubMed:20419468, Ref.2).
  Evidence for the pathway: experimental (PMID:20419468)
Member: (-)-germacrene D synthase, gene TPS3, UniProt E2E2N8, EC 4.2.3.75
  (2E,6E)-farnesyl diphosphate => (-)-germacrene D + diphosphate [RHEA:12016] PMID:20419468
  Cofactors: Mn(2+), Mg(2+)
  Function: Involved in the biosynthesis of phenolic sesquiterpenes natural products (Ref.2). Sesquiterpene synthase that catalyzes mainly the formation of (-)-germacrene D and minor amounts of other sesquiterpenes (e.g. bicyclo-germacrene) from farnesyl diphosphate (FPP) (PubMed:20419468, Ref.2). Also triggers moderate amounts formation of myrcene, limonene, terpinolene and linalool in the presence of geranyl diphosphate (GPP) (PubMed:20419468, Ref.2).
  Evidence for the pathway: experimental (PMID:20419468)
Member: Bicyclo-germacrene synthase, gene TPS4, UniProt E2E2N7, EC 4.2.3.100, 4.2.3.-, 3.1.7.11, 4.2.3.20, 4.2.3.113
  (2E,6E)-farnesyl diphosphate => bicyclogermacrene + diphosphate [RHEA:31999] PMID:20419468
  (2E)-geranyl diphosphate => terpinolene + diphosphate [RHEA:25500] PMID:20419468
  (2E)-geranyl diphosphate => (4R)-limonene + diphosphate [RHEA:10940] PMID:20419468
  (2E)-geranyl diphosphate + H2O => (2E)-geraniol + diphosphate [RHEA:32679] PMID:20419468
  (2E,6E)-farnesyl diphosphate => allo-aromadendrene + diphosphate [RHEA:67400] PMID:20419468
  Cofactors: Mn(2+), Mg(2+)
  Function: Involved in the biosynthesis of phenolic sesquiterpenes natural products (Ref.2). Sesquiterpene synthase converting (2E,6E)-farnesyl diphosphate (FPP) to alloaromadendrene and bicyclo-germacrene. The product formation is dependent on the metal ions present and in presence of manganese, bicyclo-germacrene is greatly favored while both alloaromadendrene and bicyclo-germacrene are produced in equivalent amounts in the presence of magnesium. Can also convert geranyl diphosphate (GPP) to terpinolene, limonene and geraniol, and this conversion is not affected by the presence of magnesium or manganese.
  Evidence for the pathway: experimental (PMID:20419468)
Member: (E)-beta-caryophyllene synthase, gene TPS6, UniProt E2E2N5, EC 4.2.3.57, 4.2.3.104
  (2E,6E)-farnesyl diphosphate => (-)-(E)-beta-caryophyllene + diphosphate [RHEA:28294] PMID:20419468
  (2E,6E)-farnesyl diphosphate => alpha-humulene + diphosphate [RHEA:31895] PMID:20419468
  Cofactors: Mn(2+), Mg(2+)
  Evidence for the pathway: experimental (PMID:20419468)
Member: (E)-beta-caryophyllene synthase, gene TPS6, UniProt E2E2N4, EC 4.2.3.57, 4.2.3.104
  (2E,6E)-farnesyl diphosphate => (-)-(E)-beta-caryophyllene + diphosphate [RHEA:28294] PMID:20419468
  (2E,6E)-farnesyl diphosphate => alpha-humulene + diphosphate [RHEA:31895] PMID:20419468
  Cofactors: Mn(2+), Mg(2+)
  Evidence for the pathway: experimental (PMID:20419468)
Member: (E)-beta-ocimene synthase, chloroplastic, gene TPS7, UniProt E2E2N3, EC 4.2.3.106
  (2E)-geranyl diphosphate => (E)-beta-ocimene + diphosphate [RHEA:32691] PMID:20419468
  Cofactors: Mn(2+), Mg(2+)
  Location: Plastid, chloroplast
  Evidence for the pathway: experimental (PMID:20419468)

Pathway: terpenoid biosynthesis (secondary metabolite biosynthesis) in Origanum vulgare (Wild marjoram).
